Schematic diagram illustrating synthesis of ET peptides and interaction with receptors
Endothelin. Anthony P. Davenport, et al. Pharmacol Rev. 2016 Apr;68(2):357-418. PMC4815360, Fig. 3

Schematic diagram illustrating synthesis of ET peptides and interaction with receptors. ET isoforms are synthesized by a three-step process: Messenger RNA encodes a prepro-peptide that after a proteolytic cleavage initial of the signal peptidase to yield the propeptide is further cleaved by furin to Big ET precursors. Synthesis of ET-1 has been studied in the most detail. Transformation to the mature, biologically active ET-1 is mainly by the action of ECE-1 at pH 7 but also by ECE-2 at pH 5.5 within endothelial cells. On release from endothelial cells, about one in five molecules of Big ET-1 escape conversion but further processing to ET-1 may occur by smooth muscle ECE or via alternative pathways catalyzed by chymase for ET-1. It is inferred that ET-2 from endothelial cells is synthesized by a similar pathway. ET-3 is not released from human endothelial cells but is also synthesized in other cells by ECE-1 with evidence for an additional pathway, KELL. ET-1 is metabolized by NEP to inactive metabolites. ETs mediate their actions via two GPCRs ETA or ETB and the recommended agonists and antagonists that are most widely used are indicated together with ECE inhibitors.

Candidate Homo sapiens genes, from OCR of the figure and alias matching: FURIN, ECE1, EDNRA
